A mathematical model (Xenopus laevis)


Species
- Mos: symbol MKKK; initial 90; UniProt P09560 raf1
- Mos-P: symbol MKKK_P; initial 10; UniProt P09560 raf1
- Mek1: symbol MKK; initial 280; UniProt Q05116 map2k1
- Mek1-P: symbol MKK_P; initial 10; UniProt Q05116 map2k1
- Mek1-PP: symbol MKK_PP; initial 10; UniProt Q05116 map2k1
- Erk2: symbol MAPK; initial 280; UniProt P26696 mapk1
- Erk2-P: symbol MAPK_P; initial 10; UniProt P26696 mapk1
- Erk2-PP: symbol MAPK_PP; initial 10; UniProt P26696 mapk1

Reactions
1. MAPKKK activation: Mos => Mos-P
   modifier: Erk2-PP (lowers the rate)
   rate = uVol * J0_V1 * MKKK / ((1 + (MAPK_PP / J0_Ki)^J0_n) * (J0_K1 + MKKK))
   Reactome REACT_525, EC 2.7.11.1, GO:0000185, GO:0008349
2. MAPKKK inactivation: Mos-P => Mos
   rate = uVol * J1_V2 * MKKK_P / (J1_KK2 + MKKK_P)
   EC 3.1.3.16, GO:0051390, GO:0006470
3. phosphorylation of MAPKK: Mek1 => Mek1-P
   modifier: Mos-P (raises the rate)
   rate = uVol * J2_k3 * MKKK_P * MKK / (J2_KK3 + MKK)
   Reactome REACT_614, EC 2.7.11.25, GO:0004709, GO:0006468
4. phosphorylation of MAPKK-P: Mek1-P => Mek1-PP
   modifier: Mos-P (raises the rate)
   rate = uVol * J3_k4 * MKKK_P * MKK_P / (J3_KK4 + MKK_P)
   Reactome REACT_614, EC 2.7.11.25, GO:0000186, GO:0006468, GO:0004709
5. dephosphorylation of MAPKK-PP: Mek1-PP => Mek1-P
   rate = uVol * J4_V5 * MKK_PP / (J4_KK5 + MKK_PP)
   EC 3.1.3.16, GO:0006470, GO:0051389
6. dephosphorylation of MAPKK-P: Mek1-P => Mek1
   rate = uVol * J5_V6 * MKK_P / (J5_KK6 + MKK_P)
   EC 3.1.3.16, GO:0006470
7. phosphorylation of MAPK: Erk2 => Erk2-P
   modifier: Mek1-PP (raises the rate)
   rate = uVol * J6_k7 * MKK_PP * MAPK / (J6_KK7 + MAPK)
   Reactome REACT_136, Reactome REACT_2247, EC 2.7.12.2, GO:0004708, GO:0006468
8. phosphorylation of MAPK-P: Erk2-P => Erk2-PP
   modifier: Mek1-PP (raises the rate)
   rate = uVol * J7_k8 * MKK_PP * MAPK_P / (J7_KK8 + MAPK_P)
   Reactome REACT_136, Reactome REACT_2247, EC 2.7.12.2, GO:0006468, GO:0004708, GO:0000187
9. dephosphorylation of MAPK-PP: Erk2-PP => Erk2-P
   rate = uVol * J8_V9 * MAPK_PP / (J8_KK9 + MAPK_PP)
   EC 3.1.3.16, GO:0000188, GO:0006470
10. dephosphorylation of MAPK-P: Erk2-P => Erk2
   rate = uVol * J9_V10 * MAPK_P / (J9_KK10 + MAPK_P)
   EC 3.1.3.16, GO:0006470

Parameters
J0_K1 = 10; J0_n = 1; J0_Ki = 9; J0_V1 = 2.5; J1_KK2 = 8; J1_V2 = 0.25; J2_KK3 = 15; J2_k3 = 0.025; J3_KK4 = 15; J3_k4 = 0.025; J4_KK5 = 15; J4_V5 = 0.75
J5_KK6 = 15; J5_V6 = 0.75; J6_KK7 = 15; J6_k7 = 0.025; J7_KK8 = 15; J7_k8 = 0.025; J8_KK9 = 15; J8_V9 = 0.5; J9_KK10 = 15; J9_V10 = 0.5

This is Kholodenko2000 - Ultrasensitivity and negative feedback bring oscillations in MAPK cascade (SBML model, repository carothersresearch/ECFERS).

Organism: Xenopus laevis
Publication: PMID 10712587
Annotated as: GO:0000165, Reactome REACT_634

Kholodenko2000 - Ultrasensitivity and negative feedback bring oscillations in MAPK cascade
The combination of ultrasensitivity and negative feedback bring sustained oscillations in the mitogen-activated protein kinase cascades.
This model is described in the article:
Negative feedback and ultrasensitivity can bring about oscillations in the mitogen-activated protein kinase cascades.
Kholodenko BN
Eur. J. Biochem. 2000; 267(6):1583-8
Abstract:
Functional organization of signal transduction into protein phosphorylation cascades, such as the mitogen-activated protein kinase (MAPK) cascades, greatly enhances the sensitivity of cellular targets to external stimuli. The sensitivity increases multiplicatively with the number of cascade levels, so that a tiny change in a stimulus results in a large change in the response, the phenomenon referred to as ultrasensitivity. In a variety of cell types, the MAPK cascades are imbedded in long feedback loops, positive or negative, depending on whether the terminal kinase stimulates or inhibits the activation of the initial level. Here we demonstrate that a negative feedback loop combined with intrinsic ultrasensitivity of the MAPK cascade can bring about sustained oscillations in MAPK phosphorylation. Based on recent kinetic data on the MAPK cascades, we predict that the period of oscillations can range from minutes to hours. The phosphorylation level can vary between the base level and almost 100% of the total protein. The oscillations of the phosphorylation cascades and slow protein diffusion in the cytoplasm can lead to intracellular waves of phospho-proteins.